Il12b (MGI:MGI:96540)
Organism: Mus musculus
Type: Gene Ontology causal activity model

Annotated activities:
- Il12b has identical protein binding; input Il12b [physical interaction: PMID 12871593]
- Il12b has interleukin-12 alpha subunit binding; input Il12a [physical interaction: PMID 15220916]
- Il12b acts causally upstream of or within positive regulation of T cell proliferation [direct assay: PMID 11057672]
- Il12b acts causally upstream of or within cellular response to lipopolysaccharide [direct assay: PMID 21606371]
- Il12b acts causally upstream of or within positive regulation of type II interferon production [direct assay, genetic interaction: PMID 15843532, PMID 21444916, PMID 9348310]
- Il12b acts causally upstream of or within cell population proliferation (occurs in splenocyte) [direct assay: PMID 15843532]
- Il12b acts causally upstream of or within defense response to protozoan (input Toxoplasma gondii RH) [genetic interaction: PMID 9348310]
- Il12b acts causally upstream of or within defense response to virus [direct assay: PMID 17277142]
- Il12b acts causally upstream of or within cell surface receptor signaling pathway [direct assay: PMID 12871593]
- Il12b acts causally upstream of or within negative regulation of inflammatory response to antigenic stimulus [mutant phenotype: PMID 16949315]
- Il12b acts causally upstream of or within cellular response to type II interferon [direct assay: PMID 18025219]
- Il12b acts causally upstream of or within defense response to protozoan [direct assay: PMID 19050265]
- Il12b acts causally upstream of or within T-helper 1 cell cytokine production [genetic interaction: PMID 15843532]
- Il12b acts causally upstream of or within obsolete response to organic substance [direct assay: PMID 17475835]
Other statements:
- Il12b (contributes to cytokine activity (occurs in T cell)) [direct assay: PMID 11057672]
- Il12b (located in cell surface) [direct assay: PMID 20818394]
- Il12b (located in cytoplasm) [direct assay: PMID 11737071]
- Il12b (located in extracellular region (part of serum)) [direct assay: PMID 9348310]
- Il12b (located in extracellular region) [direct assay: PMID 12871593]
- Il12b (part of interleukin-12 complex) [direct assay: PMID 15220916]